6-((3-chloro)anilino)-2-(isopropyl-2-hydroxyethylamino)-9-isopropylpurine
organism not stated, Comparative Toxicogenomics Database, MeSH C471843

6-((3-chloro)anilino)-2-(isopropyl-2-hydroxyethylamino)-9-isopropylpurine results in decreased activity of protein:
- CDK1 (PMID 15958644)
